Reaction: sucrose + Alpha-D-Glucans = an alternan
Not balanced or not checked.
Compounds:
- sucrose (MNXM1104180; chebi:17992), C12H22O11, charge 0, SMILES OC[C@H]1O[C@@](CO)(O[C@H]2O[C@H](CO)[C@@H](O)[C@H](O)[C@H]2O)[C@@H](O)[C@@H]1O
- Alpha-D-Glucans (MNXM491272; seedM:cpd22355), C24H40O21*2, charge 0, SMILES [*]O[C@H]1O[C@H](CO)[C@@H](O[C@H]2O[C@H](CO)[C@@H](O[C@H]3O[C@H](CO)[C@@H](O[C@H]4O[C@H](CO)[C@@H](O[*])[C@H](O)[C@H]4O)[C@H](O)[C@H]3O)[C@H](O)[C@H]2O)[C@H](O)[C@H]1O
- an alternan (MNXM15973; metacycM:Alternans), C24H40O21*2, charge 0, SMILES [*]O[C@H]1O[C@H](CO[C@H]2O[C@H](CO)[C@@H](O)[C@H](O[C@H]3O[C@H](CO[C@H]4O[C@H](CO)[C@@H](O)[C@H](O[*])[C@H]4O)[C@@H](O)[C@H](O)[C@H]3O)[C@H]2O)[C@@H](O)[C@H](O)[C@H]1O

The same reaction in each source database:
- ModelSEED: Sucrose + Alpha-D-Glucans = Alternans

Names: alternansucrase; 2.4.1.140-RXN.c; sucrose-1,6(3)-alpha-glucan 6(3)-alpha-glucosyltransferase; sucrose:(1->6)[(1->3)]-alpha-D-glucan 6(3)-alpha-D-glucosyltransferase; sucrose:1,6(1,3)-alpha-D-glucan 6(3)-alpha-D-glucosyltransferase; sucrose:1,6-, 1,3-alpha-D-glucan 3-alpha- and 6-alpha-D-glucosyltransferase
EC numbers: 2.4.1.140 (alternansucrase)
Source identifiers: ModelSEED rxn17518
MetaNetX MNXR174076
